Reaction: tetraoxochlorate (MNXM1107732) + a reduced two electron carrier (MNXM36) = chlorite (MNXM1108022) + Acceptor (MNXM8975) + 2 H2O (WATER)
Not balanced or not checked.
Compounds:
- tetraoxochlorate (MNXM1107732; chebi:49706), ClO4, charge -1, SMILES [O-][Cl+3]([O-])([O-])[O-]
- a reduced two electron carrier (MNXM36; metacycM:Donor-H2), H4*, charge 0, SMILES [H][*]([H])([H])[H]
- chlorite (MNXM1108022; chebi:17441), ClO2, charge -1, SMILES [O-][Cl+][O-]
- Acceptor (MNXM8975; keggC:C00028)
- H2O (WATER; mnx:WATER), H2O, charge 0, SMILES [H]O[H]

The same reaction in each source database:
- ModelSEED: H+ + perchlorate + Donor-H2 = 2 H2O + Chlorite + Acceptor

Names: perchlorate reductase; RXN-11498.c
EC numbers: 1.97.1.-
Source identifiers: ModelSEED rxn21889
MetaNetX MNXR176062
